Reduced, PTGS2 function
Key event 1408, AOP-Wiki

Level of organisation: Cellular
Downstream events: Decreased, angiogenesis; Increased, leukocyte adherence

Part of:
- NSAID induced PTGS2 inactivation to gastric ulcer (AOP 228, as molecular initiating event)